Folate biosynthesis /// One carbon pool by folate in an organism that the file does not name
Subsystem of OptFlux repository model iCM925, a genome-scale metabolic model of an organism that the file does not name. It holds 2 reactions and 2 genes.

reaction | equation | compartment | EC | gene rule | PMID
Folate reductase | fol + nadph => dhf + nadp | cytoplasm | 1.5.1.3 | Cbei_2234 or Cbei_4953 | -
Dihydrofolate reductase | dhf + h + nadph => nadp + thf | cytoplasm | 1.5.1.3 | Cbei_2234 or Cbei_4953 | -

Genes: Cbei_2234, Cbei_4953